# (GlcA)1 (GlcN)3 (GlcNAc)1 (L4-en-thrHexA)1 (LIdoA)2 (S)8
KEGG glycan G11879

Properties
* Mass: 2047.7
* Composition: (GlcA)1 (GlcN)3 (GlcNAc)1 (L4-en-thrHexA)1 (LIdoA)2 (S)8
